# ALDH7A1
Organism: Homo sapiens

Complexes listed under this subunit:
1. HT_DM_Cluster157: FAAH, STK16, PEPD, ALDH7A1, FAAH2 [Compleat; PMID 22036573]
2. ALDH7A1 x8 [PDB; PDB:6o4d, PDB:4zul, PDB:6o4e, PDB:4zvy, PDB:4x0u, PDB:6o4g, PDB:6o4h, PDB:6o4c]